GT1c (cpd21588) in ModelSEED biochemistry

KEGG G00120

Formed in:
- UDP-galactose + GT2 <=> UDP + GT1c (rxn39552)
Consumed in:
- CMP-N-acetylneuraminate + GT1c <=> CMP + GQ1c (rxn39553)